A drug

Properties
* Formula: C12H14Cl2FNO4S
* Exact mass: 357.0005
* Mol weight: 358.21

Efficacy
* Antibacterial (veterinary), Protein biosynthesis inhibitor

Targets
* 50S ribosomal subunit

Class
* Antibacterial
* DG01576  Amphenicol type antibacterial

This drug is Florfenicol (USAN/INN).
KEGG drug D04194
Also called: Nuflor (TN)

Classification
* Drug groups > Antibacterial > DG01576  Amphenicol type antibacterial
* Antimicrobials > Antibacterials > Protein biosynthesis inhibitor > Amphenicol

Comment
* Amphenicol derivative

Cross-references
* CAS: 73231-34-2
* PubChem: 47206140
* ChEBI: 87185
* LigandBox: D04194
* J-GLOBAL: J128.612I
